PTPN3 (Homo sapiens): relations recorded in PhosphoSitePlus

PTPN3 has its phosphorylation controlled by MAP3K7 [PMID 9341175, 18669648, 20071362, 20363803, 22424773, 22496350 and 14 more]; MAPK12 [PMID 22730326, 26079946].
PTPN3 has its state changed by MAPK12 [PMID 15851477, 20332238, 22730326, 25314968, 26079946, 28739874].